ARRB1 (arrestin beta 1)
Homo sapiens, CollecTRI2

Regulator class: transcription cofactor
Content: signed links from curated resources and from text mining of abstracts (ExTRI2); counts in brackets are statements of an increase or a decrease

Activated targets (121):
- ACACA (acetyl-CoA carboxylase alpha): ExTRI2; PMID 35944139
- ACKR3 (atypical chemokine receptor 3): ExTRI2 (3 up, 0 down); PMID 35857540, 33292475, 32551020, 27238288, 22457824, 23333329
- ADRA1A (adrenoceptor alpha 1A): ExTRI2; PMID 15626751
- ADRA2B (adrenoceptor alpha 2B): ExTRI2 (2 up, 0 down); PMID 11777907, 15845539, 12070169, 8553074
- ADRB2 (adrenoceptor beta 2): ExTRI2 (9 up, 4 down); PMID 18086673, 26306764, 27835898, 37490535, 10542263, 11777907, 16513835, 10212203 and 20 more
- AGTR1 (angiotensin II receptor type 1): ExTRI2 (6 up, 2 down); PMID 29643817, 28928410, 32703898, 23813302, 25890247, 28181498, 25170081, 31447777 and 8 more
- AKT1 (AKT serine/threonine kinase 1): ExTRI2 (12 up, 2 down); PMID 20725137, 33611816, 23319470, 24277075, 31067462, 16605244, 30365090, 22083878 and 8 more
- APLNR (apelin receptor): ExTRI2; PMID 35960440, 30801688, 25271156
- APP (amyloid beta precursor protein): ExTRI2 (2 up, 0 down); PMID 23208420, 28253352
- ARF6 (ARF GTPase 6): ExTRI2 (8 up, 0 down); PMID 30919353, 11533043, 22611259, 26703465
- ATF4 (activating transcription factor 4): ExTRI2; PMID 25378700
- ATG7 (autophagy related 7): ExTRI2; PMID 28611418
- ATR (ATR checkpoint kinase): ExTRI2; PMID 28035404
- AVPR2 (arginine vasopressin receptor 2): ExTRI2; PMID 10542263, 31848378, 15166253
- BAX (BCL2 associated X, apoptosis regulator): ExTRI2; PMID 29572435
- BCL2 (BCL2 apoptosis regulator): ExTRI2; PMID 17618287
- BECN1 (beclin 1): ExTRI2; PMID 28611418
- BGLAP (bone gamma-carboxyglutamate protein): ExTRI2; PMID 25378700
- BIRC5 (baculoviral IAP repeat containing 5): ExTRI2; PMID 21212384
- BSG (basigin (Ok blood group)): ExTRI2 (2 up, 0 down); PMID 33178600
- C5AR1 (complement C5a receptor 1): ExTRI2; PMID 12464600
- C5AR2 (complement C5a receptor 2): ExTRI2; PMID 33551801
- CALCRL (calcitonin receptor like receptor): ExTRI2; PMID 25194819
- CAMK2G (calcium/calmodulin dependent protein kinase II gamma): ExTRI2; PMID 20421423, 23319470
- CASP3 (caspase 3): ExTRI2; PMID 29572435
- CCL2 (C-C motif chemokine ligand 2): ExTRI2; PMID 17664271
- CCNB1 (cyclin B1): ExTRI2; PMID 28341744
- CCND1 (cyclin D1): ExTRI2; PMID 25486571
- CD274 (CD274 molecule): ExTRI2; PMID 34599981
- CDC25C (cell division cycle 25C): ExTRI2; PMID 28341744
- CDC6 (cell division cycle 6): ExTRI2; PMID 21212384
- CDK1 (cyclin dependent kinase 1): ExTRI2; PMID 28341744
- CFTR (CF transmembrane conductance regulator): ExTRI2; PMID 29393851
- CHEK1 (checkpoint kinase 1): ExTRI2; PMID 28035404
- CREB1 (cAMP responsive element binding protein 1): ExTRI2; PMID 29501726
- CTNNB1 (catenin beta 1): ExTRI2 (6 up, 0 down); PMID 29572435, 27620488, 33152447, 34976212, 19202075
- CXCR6 (C-X-C motif chemokine receptor 6): ExTRI2 (3 up, 0 down); PMID 23935101, 19906236, 23321696, 11278484
- DCTN6 (dynactin subunit 6): ExTRI2; PMID 28298929, 36923256
- DRD2 (dopamine receptor D2): ExTRI2 (2 up, 1 down); PMID 29068002, 21233215, 37892234, 24755247, 24619418, 22845053
- DRD4 (dopamine receptor D4): ExTRI2; PMID 26169958
- EGFR (epidermal growth factor receptor): ExTRI2 (16 up, 0 down); PMID 26211463, 18787115, 19153210, 16432186, 25367979, 20959465, 21369867, 31401315 and 1 more
- EIF2AK3 (eukaryotic translation initiation factor 2 alpha kinase 3): ExTRI2; PMID 32342021
- FASN (fatty acid synthase): ExTRI2; PMID 25109335
- FGF2 (fibroblast growth factor 2): ExTRI2 (2 up, 0 down); PMID 31467992
- FGR (FGR proto-oncogene, Src family tyrosine kinase): ExTRI2; PMID 18311596
- FLT4 (fms related receptor tyrosine kinase 4): ExTRI2; PMID 22965194, 30586762
- FN1 (fibronectin 1): ExTRI2; PMID 25600647
- FSHR (follicle stimulating hormone receptor): ExTRI2 (2 up, 0 down); PMID 16787538
- GDF15 (growth differentiation factor 15): ExTRI2; PMID 31857195
- GHSR (growth hormone secretagogue receptor): ExTRI2; PMID 25261469, 34278724, 35605660
- GNRH1 (gonadotropin releasing hormone 1): ExTRI2; PMID 26377475, 11606436
- GNRHR2 (gonadotropin releasing hormone receptor 2 (pseudogene)): ExTRI2; PMID 25957085
- GPR173 (G protein-coupled receptor 173): ExTRI2; PMID 23321696
- GPRC6A (G protein-coupled receptor class C group 6 member A): ExTRI2; PMID 16199532
- HCAR3 (hydroxycarboxylic acid receptor 3): ExTRI2; PMID 11533043
- HMOX1 (heme oxygenase 1): ExTRI2 (2 up, 0 down); PMID 33897365
- HNF4A (hepatocyte nuclear factor 4 alpha): ExTRI2; PMID 19202075
- IBSP (integrin binding sialoprotein): ExTRI2; PMID 25378700
- ICAM2 (intercellular adhesion molecule 2): ExTRI2; PMID 25194819
- ILK (integrin linked kinase): ExTRI2 (2 up, 0 down); PMID 20725137
- IRS2 (insulin receptor substrate 2): ExTRI2; PMID 18445652, 20849951
- KCNH2 (potassium voltage-gated channel subfamily H member 2): ExTRI2; PMID 28495999
- KITLG (KIT ligand): ExTRI2; PMID 25401222
- KLK3 (kallikrein related peptidase 3): ExTRI2; PMID 25109335
- LRP6 (LDL receptor related protein 6): ExTRI2; PMID 24265322
- MAP1LC3B (microtubule associated protein 1 light chain 3 beta): ExTRI2; PMID 28611418
- MAPK1 (mitogen-activated protein kinase 1): ExTRI2 (33 up, 3 down); PMID 33611816, 18838825, 16980301, 28652372, 19339617, 18940181, 28611418, 16887887 and 16 more
- MAPK3 (mitogen-activated protein kinase 3): ExTRI2 (3 up, 1 down); PMID 16878972, 30322873, 9924018, 21175586
- MAPK7 (mitogen-activated protein kinase 7): ExTRI2; PMID 24358341
- MAPK8 (mitogen-activated protein kinase 8): ExTRI2; PMID 26018261
- MAPK9 (mitogen-activated protein kinase 9): ExTRI2; PMID 21730065
- MAPT (microtubule associated protein tau): ExTRI2; PMID 34862271
- MASP1 (MBL associated serine protease 1): ExTRI2; PMID 35849032
- MDM2 (MDM2 proto-oncogene): ExTRI2 (2 up, 0 down); PMID 33611816, 23287463, 21857681, 37399373
- MMP1 (matrix metallopeptidase 1): ExTRI2; PMID 19337515
- MMP2 (matrix metallopeptidase 2): ExTRI2 (2 up, 0 down); PMID 27862165, 34582004
- MMP9 (matrix metallopeptidase 9): ExTRI2 (2 up, 1 down); PMID 34582004, 22364165, 17890288
- NAMPT (nicotinamide phosphoribosyltransferase): ExTRI2; PMID 24988431
- NFE2L2 (NFE2 like bZIP transcription factor 2): ExTRI2 (2 up, 0 down); PMID 33897365
- NLRC4 (NLR family CARD domain containing 4): ExTRI2 (2 up, 0 down); PMID 31980575, 25582856
- NLRP3 (NLR family pyrin domain containing 3): ExTRI2 (2 up, 0 down); PMID 31980575, 25582856
- NOS1 (nitric oxide synthase 1): ExTRI2; PMID 34220554
- NOS3 (nitric oxide synthase 3): ExTRI2; PMID 31067462
- NOX4 (NADPH oxidase 4): ExTRI2; PMID 26449263
- NQO1 (NAD(P)H quinone dehydrogenase 1): ExTRI2 (2 up, 0 down); PMID 33897365
- NUP62 (nucleoporin 62): ExTRI2; PMID 30839094
- OPRM1 (opioid receptor mu 1): ExTRI2; PMID 34450275, 35572183
- P2RY6 (pyrimidinergic receptor P2Y6): ExTRI2; PMID 18703513
- PIKFYVE (phosphoinositide kinase, FYVE-type zinc finger containing): ExTRI2; PMID 33879605
- PLA2G4A (phospholipase A2 group IVA): ExTRI2; PMID 19349687
- PRKAB1 (protein kinase AMP-activated non-catalytic subunit beta 1): ExTRI2 (2 up, 0 down); PMID 35944139, 31004703
- PTAFR (platelet activating factor receptor): ExTRI2; PMID 16709866
- PTH1R (parathyroid hormone 1 receptor): ExTRI2; PMID 37981188
- PTK2 (protein tyrosine kinase 2): ExTRI2 (3 up, 0 down); PMID 32753481, 32040695, 27789711
- RAB27A (RAB27A, member RAS oncogene family): ExTRI2; PMID 35849032
- RAC1 (Rac family small GTPase 1): ExTRI2 (2 up, 0 down); PMID 22106258, 18678875
- RAF1 (Raf-1 proto-oncogene, serine/threonine kinase): ExTRI2 (2 up, 0 down); PMID 37844230, 34757127
- RAP2A (RAP2A, member of RAS oncogene family): ExTRI2; PMID 27493245
- RHOA (ras homolog family member A): ExTRI2 (5 up, 1 down); PMID 15611106, 21173159, 25261469
- RPS6KB1 (ribosomal protein S6 kinase B1): ExTRI2; PMID 23557604
- S1PR1 (sphingosine-1-phosphate receptor 1): ExTRI2 (3 up, 0 down); PMID 19036707, 34937912
- SELE (selectin E): ExTRI2; PMID 22240023
- SLC2A1 (solute carrier family 2 member 1): ExTRI2 (2 up, 0 down); PMID 33920080
- SNAI1 (snail family transcriptional repressor 1): ExTRI2; PMID 24371298
- SP7 (Sp7 transcription factor): ExTRI2; PMID 25378700
- SPP1 (secreted phosphoprotein 1): ExTRI2; PMID 24723693
- SRC (SRC proto-oncogene, non-receptor tyrosine kinase): ExTRI2 (12 up, 0 down); PMID 37844230, 32978252, 20959465, 30322873, 16580177, 20353998, 16432186, 32304729 and 2 more
- SST (somatostatin): ExTRI2 (2 up, 0 down); PMID 24947582
- SSTR1 (somatostatin receptor 1): ExTRI2; PMID 15893521
- STAT3 (signal transducer and activator of transcription 3): ExTRI2 (2 up, 0 down); PMID 35792886, 23589893
- TACR1 (tachykinin receptor 1): ExTRI2; PMID 9693383, 17713785
- TMPRSS2 (transmembrane serine protease 2): ExTRI2; PMID 25109335
- TNFSF11 (TNF superfamily member 11): ExTRI2; PMID 24723693
- TRHR (thyrotropin releasing hormone receptor): ExTRI2; PMID 11278484
- TRPC3 (transient receptor potential cation channel subfamily C member 3): ExTRI2; PMID 28181498
- TXN (thioredoxin): ExTRI2; PMID 25486571
- TYMS (thymidylate synthetase): ExTRI2; PMID 21212384
- VEGFA (vascular endothelial growth factor A): ExTRI2 (2 up, 0 down); PMID 21685944, 26377185
- VIM (vimentin): ExTRI2 (2 up, 0 down); PMID 25600647, 33129195
- ZEB1 (zinc finger E-box binding homeobox 1): ExTRI2 (2 up, 0 down); PMID 25600647
- ZEB2 (zinc finger E-box binding homeobox 2): ExTRI2 (2 up, 0 down); PMID 25600647

Repressed targets (64):
- ADORA1 (adenosine A1 receptor): ExTRI2; PMID 19828838, 17965263
- ADRB1 (adrenoceptor beta 1): ExTRI2; PMID 7629102, 32362341
- ARHGAP21 (Rho GTPase activating protein 21): ExTRI2; PMID 28749339
- BMP2 (bone morphogenetic protein 2): ExTRI2 (0 up, 2 down); PMID 23891976, 31467992
- BNIP3 (BCL2 interacting protein 3): ExTRI2; PMID 32544529
- BNIP3L (BCL2 interacting protein 3 like): ExTRI2; PMID 32544529
- CAMP (cathelicidin antimicrobial peptide): ExTRI2 (0 up, 2 down); PMID 20123110, 21695648
- CBX1 (chromobox 1): ExTRI2; PMID 28425985
- CCR5 (C-C motif chemokine receptor 5): ExTRI2; PMID 15337520, 28733085
- CDC42 (cell division cycle 42): ExTRI2; PMID 28749339
- CDH1 (cadherin 1): ExTRI2; PMID 33129195
- CDKN2A (cyclin dependent kinase inhibitor 2A): ExTRI2 (1 up, 1 down); PMID 31204931, 28425985
- CFL1 (cofilin 1): ExTRI2; PMID 17500066, 20686112, 29380537, 31594228
- CNR2 (cannabinoid receptor 2): ExTRI2; PMID 34811740
- CXCR4 (C-X-C motif chemokine receptor 4): ExTRI2 (2 up, 4 down); PMID 24502978, 24452472, 33072091, 32957704, 27789711, 10644702, 28733085, 17947233 and 3 more
- DNMT1 (DNA methyltransferase 1): ExTRI2; PMID 25444908
- E2F1 (E2F transcription factor 1): ExTRI2; PMID 31204931, 32920979
- F2RL1 (F2R like trypsin receptor 1): ExTRI2; PMID 26927499
- FOXO1 (forkhead box O1): ExTRI2; PMID 29676828
- FOXO3 (forkhead box O3): ExTRI2 (0 up, 5 down); PMID 29676828
- FPR2 (formyl peptide receptor 2): ExTRI2 (1 up, 1 down); PMID 25326384, 32916203
- GCG (glucagon): ExTRI2; PMID 35900711, 33268378
- GDNF (glial cell derived neurotrophic factor): ExTRI2 (2 up, 1 down); PMID 21223624
- GLI1 (GLI family zinc finger 1): ExTRI2 (1 up, 1 down); PMID 18497258, 28716052
- GLP1R (glucagon like peptide 1 receptor): ExTRI2 (1 up, 1 down); PMID 27813409, 32640511
- GPR3 (G protein-coupled receptor 3): ExTRI2; PMID 23826079
- GRK2 (G protein-coupled receptor kinase 2): ExTRI2 (0 up, 2 down); PMID 11566877, 12738776, 14499340
- GSK3B (glycogen synthase kinase 3 beta): ExTRI2 (0 up, 2 down); PMID 27620488, 33192529
- HIRA (histone cell cycle regulator): ExTRI2; PMID 28425985
- IGF1R (insulin like growth factor 1 receptor): ExTRI2 (3 up, 5 down); PMID 15878855, 24939178, 28581517, 17828296, 22509025, 36476836, 14534298, 21685939 and 1 more
- IL10 (interleukin 10): ExTRI2 (0 up, 3 down); PMID 25218510
- IL1B (interleukin 1 beta): ExTRI2 (1 up, 1 down); PMID 34455423, 25582856
- IL6 (interleukin 6): ExTRI2 (1 up, 1 down); PMID 21855149, 34455423
- IRS1 (insulin receptor substrate 1): ExTRI2 (0 up, 2 down); PMID 15456867
- LHCGR (luteinizing hormone/choriogonadotropin receptor): ExTRI2; PMID 10224047, 11867621
- MAP1LC3A (microtubule associated protein 1 light chain 3 alpha): ExTRI2; PMID 30839094
- MAP3K5 (mitogen-activated protein kinase kinase kinase 5): ExTRI2; PMID 19306926, 31541591
- MIR124-3 (microRNA 124-3): ExTRI2; PMID 36210463
- MPC1 (mitochondrial pyruvate carrier 1): ExTRI2 (0 up, 2 down); PMID 33920080
- MRGPRX2 (MAS related GPR family member X2): ExTRI2 (0 up, 2 down); PMID 34248979, 34070125, 35910860, 33058860
- NANOG (Nanog homeobox): ExTRI2; PMID 28716052
- NOS2 (nitric oxide synthase 2): ExTRI2; PMID 26119788
- NPHS1 (NPHS1 adhesion molecule, nephrin): ExTRI2; PMID 29572435
- NPHS2 (NPHS2 stomatin family member, podocin): ExTRI2; PMID 29572435
- NR3C1 (nuclear receptor subfamily 3 group C member 1): ExTRI2; PMID 21824517, 31167788
- OPN4 (opsin 4): ExTRI2; PMID 25401926
- OPRK1 (opioid receptor kappa 1): ExTRI2 (2 up, 2 down); PMID 36987735, 10207034, 34944698, 19403921, 9733719, 21370032
- OXTR (oxytocin receptor): ExTRI2; PMID 21139074
- PELI1 (pellino E3 ubiquitin protein ligase 1): ExTRI2; PMID 31167788
- PIK3CA (phosphatidylinositol-4,5-bisphosphate 3-kinase catalytic subunit alpha): ExTRI2; PMID 17680774
- PIK3R1 (phosphoinositide-3-kinase regulatory subunit 1): ExTRI2 (1 up, 2 down); PMID 23319470, 17680774, 16878972, 14534298
- PTEN (phosphatase and tensin homolog): ExTRI2; PMID 25444908
- PTPA (protein phosphatase 2 phosphatase activator): ExTRI2; PMID 27620488
- RASGRF2 (Ras protein specific guanine nucleotide releasing factor 2): ExTRI2; PMID 24692549
- RB1 (RB transcriptional corepressor 1): ExTRI2; PMID 31204931
- RELA (RELA proto-oncogene, NF-kB subunit): ExTRI2; PMID 26119788
- SLC9A1 (solute carrier family 9 member A1): ExTRI2 (0 up, 2 down); PMID 20855896
- STAT1 (signal transducer and activator of transcription 1): ExTRI2; PMID 18775329, 23582260
- TAS2R14 (taste 2 receptor member 14): ExTRI2 (0 up, 2 down); PMID 31430434, 33465377
- TNF (tumor necrosis factor): ExTRI2 (1 up, 1 down); PMID 21855149, 34455423
- TP53 (tumor protein p53): ExTRI2 (1 up, 6 down); PMID 33611816, 25486571, 28425985, 31506606, 23287463, 29572435, 21857681
- TRPV4 (transient receptor potential cation channel subfamily V member 4): ExTRI2 (0 up, 2 down); PMID 20650893
- TSHR (thyroid stimulating hormone receptor): ExTRI2 (1 up, 1 down); PMID 32508750, 16513835
- VN1R17P (vomeronasal 1 receptor 17 pseudogene): ExTRI2 (2 up, 2 down); PMID 18777088, 29359050, 29776605, 32916203, 17942828, 16319069, 23879802, 29581292

Targets with no sign in the literature, given a positive sign by the database's default rules (56):
- LOX (lysyl oxidase): ExTRI2; PMID 35792886
- MC4R (melanocortin 4 receptor): ExTRI2; PMID 31529534, 31002796, 12639913
- AR (androgen receptor): ExTRI2; PMID 25109335
- APLN (apelin): ExTRI2; PMID 30801688, 20353754
- GIPR (gastric inhibitory polypeptide receptor): ExTRI2; PMID 29378179
- MAPK10 (mitogen-activated protein kinase 10): ExTRI2; PMID 21321401
- HRH1 (histamine receptor H1): ExTRI2; PMID 27751876
- CDH5 (cadherin 5): ExTRI2; PMID 23714586
- DHDDS (dehydrodolichyl diphosphate synthase subunit): ExTRI2; PMID 22889520
- MAP3K7 (mitogen-activated protein kinase kinase kinase 7): ExTRI2; PMID 33753990
- ADORA3 (adenosine A3 receptor): ExTRI2; PMID 32224136
- SSTR3 (somatostatin receptor 3): ExTRI2; PMID 26503786
- ARHGAP10 (Rho GTPase activating protein 10): ExTRI2; PMID 21173159
- SDHA (succinate dehydrogenase complex flavoprotein subunit A): ExTRI2; PMID 24837709
- RHO (rhodopsin): ExTRI2; PMID 14530255, 16319069
- CCKBR (cholecystokinin B receptor): ExTRI2; PMID 21156802
- WNT1 (Wnt family member 1): ExTRI2; PMID 29116339
- LIMK1 (LIM domain kinase 1): ExTRI2; PMID 23319470
- PCSK1 (proprotein convertase subtilisin/kexin type 1): ExTRI2; PMID 35900711
- PPARG (peroxisome proliferator activated receptor gamma): ExTRI2; PMID 21700709
- ACKR4 (atypical chemokine receptor 4): ExTRI2; PMID 32533638
- CAMKK2 (calcium/calmodulin dependent protein kinase kinase 2): ExTRI2; PMID 23319470
- NPRL3 (NPR3 like, GATOR1 complex subunit): ExTRI2; PMID 33686256
- RPS6KA2 (ribosomal protein S6 kinase A2): ExTRI2; PMID 19915011
- SCTR (secretin receptor): ExTRI2; PMID 10531354
- HSH2D (hematopoietic SH2 domain containing): ExTRI2; PMID 25326384
- GPR18 (G protein-coupled receptor 18): ExTRI2; PMID 24762058, 26195725
- SLC16A1 (solute carrier family 16 member 1): ExTRI2; PMID 27916196
- HHEX (hematopoietically expressed homeobox): ExTRI2; PMID 14530255
- ERG (ETS transcription factor ERG): ExTRI2; PMID 28495999
- ACKR2 (atypical chemokine receptor 2): ExTRI2; PMID 32957704
- GGH (gamma-glutamyl hydrolase): ExTRI2; PMID 24169548
- SLC16A3 (solute carrier family 16 member 3): ExTRI2; PMID 27916196
- PTGS2 (prostaglandin-endoperoxide synthase 2): ExTRI2; PMID 28943238
- HRH4 (histamine receptor H4): ExTRI2; PMID 21134907
- CNR1 (cannabinoid receptor 1): ExTRI2; PMID 36152187, 19520790, 27895162, 23449980, 27009233
- RALA (RAS like proto-oncogene A): ExTRI2; PMID 19609003
- LDHA (lactate dehydrogenase A): ExTRI2; PMID 27916196
- VIPR1 (vasoactive intestinal peptide receptor 1): ExTRI2; PMID 11978791, 37749347
- CHRM2 (cholinergic receptor muscarinic 2): ExTRI2; PMID 8349577, 19531663
- BDKRB2 (bradykinin receptor B2): ExTRI2; PMID 21870240
- ACKR5 (atypical chemokine receptor 5): ExTRI2; PMID 17303558
- EDN1 (endothelin 1): ExTRI2; PMID 32860850
- FH (fumarate hydratase): ExTRI2; PMID 24837709
- DRD1 (dopamine receptor D1): ExTRI2; PMID 35688404, 37060492
- GPR84 (G protein-coupled receptor 84): ExTRI2; PMID 28406627
- KCNMB2 (potassium calcium-activated channel subfamily M regulatory beta subunit 2): ExTRI2; PMID 18843039
- NTSR1 (neurotensin receptor 1): ExTRI2; PMID 32470395, 31945771
- TYRO3 (TYRO3 protein tyrosine kinase): ExTRI2; PMID 14534298
- GNRHR (gonadotropin releasing hormone receptor): ExTRI2; PMID 9849957
- HIF1A (hypoxia inducible factor 1 subunit alpha): ExTRI2; PMID 24837709
- INS (insulin): ExTRI2; PMID 20849951, 10698169
- OXER1 (oxoeicosanoid receptor 1): ExTRI2; PMID 38027002
- NR4A1 (nuclear receptor subfamily 4 group A member 1): ExTRI2; PMID 14769794
- MIR150 (microRNA 150): ExTRI2; PMID 25824147
- HTR2B (5-hydroxytryptamine receptor 2B): ExTRI2; PMID 29367258
